Organism: Homo sapiens

Regulation collected from pathway and interaction resources:
- [this gene product] ([this gene product]) acts on [this gene product] [Baccin2019, CellChatDB, Cellinker, HINT, connectomeDB2020; PMID 17823505, 32589946, 16467305, 15741237]
- CADM1 (Cell adhesion molecule 1) acts on [this gene product] [Baccin2019, CellPhoneDB, Cellinker, ICELLNET, connectomeDB2020; PMID 17823505, 32589946, 15741237]
- NECTIN1 (Nectin-1) acts on [this gene product] [CellChatDB, CellPhoneDB, Cellinker, connectomeDB2020; PMID 23027581, 15741237]
- NECTIN3 (Nectin-3) acts on [this gene product] [Baccin2019, CellPhoneDB, connectomeDB2020; PMID 17823505, 15741237]
- CADM4 (Cell adhesion molecule 4) acts on [this gene product] [CellPhoneDB, Cellinker, Wojtowicz2020; PMID 31451613]
- IL2RG (Cytokine receptor common subunit gamma) acts on [this gene product] [Cellinker; PMID 32589946]
- IMPG2 (Interphotoreceptor matrix proteoglycan 2) acts on [this gene product] [Cellinker; PMID 32589946]
- PRLR (Prolactin receptor) acts on [this gene product] [Cellinker; PMID 32589946]

Intercellular roles and location: adhesion, cell adhesion, cell surface, cell surface ligand, extracellular, intracellular, ligand, plasma membrane, plasma membrane transmembrane, transmembrane, transmembrane predicted

Target: CADM3
Identifier: Q8N126
Protein name: Cell adhesion molecule 3